An enzyme class
Reactions measured:
- H2O + Reduced glutathione <-> L-Glutamate + L-Cysteinylglycine
- H2O + L-Leucyl-L-leucyl-L-leucine <-> L-Leucine + L-Leucyl-L-leucine
- H2O + Glycyl-glycyl-L-phenylalanine <-> Glycine + Glycyl-L-phenylalanine
- H2O + Glycyl-glycyl-L-alanine <-> Glycine + Glycyl-L-alanine
- H2O + Glycyl-L-alanyl-L-alanine <-> Glycine + L-Alanyl-L-alanine
- H2O + L-Alanyl-L-alanyl-L-alanine <-> L-Alanine + L-Alanyl-L-alanine
- H2O + Glycyl-L-alanyl-L-tyrosine <-> Glycine + L-Alanyl-L-tyrosine
- H2O + Leu-Gly-Gly <-> Leucine + Gly-Gly
- H2O + Met-Gly-Gly <-> Methionine + Gly-Gly

EC 3.4.11.4, tripeptide aminopeptidase (SABIO-RK enzyme)
Other names: tripeptidase; aminotripeptidase; aminoexotripeptidase; lymphopeptidase; imidoendopeptidase; peptidase B; alanine-phenylalanine-proline arylamidase; peptidase T
Class: Hydrolases > Acting on peptide bonds (peptide hydrolases) > Aminopeptidases